Possible Homo sapiens genes, matched automatically to the figure's text: IGF2, IGF1, IGF1R, IRS1, GRB2, GSK3B, MTOR

Caption: Focal forebrain IR/IGF1R DKO eliminates signaling by receptor homodimers and hybrids in hippocampus or central amygdala. (A) Focal forebrain IR/IGF1R DKO eliminates homodimers and IR/IGF1R heterodimers and precludes distinct and collateral insulin, IGF-1, and IGF-2 signaling via these receptors. HR, IR/IGF1R hybrid receptors; IRS, insulin receptor substrate. (B) Targeted DKO in forebrain causes dramatic region-specific phenotypes. Hippo-DKO mice show anxiety, learning behavior deficits, and glucose intolerance, while CeA-DKO mice show defective thermogenesis via a previously unknown pathway linking this brain region to interscapular brown adipose tissue function. (C) Axial human brain magnetic resonance image showing bilateral hippocampi (red) and amygdalae (yellow).
Paper: Unexpected systemic phenotypes result from focal combined deficiencies of forebrain insulin receptor/IGF-1 receptor signaling. Sam Gandy, et al. Proc Natl Acad Sci U S A. 2019 Mar 26;116(13):5852-5854. PMC6442574, F1
Pathway figure: Focal forebrain IR/IGF1R DKO eliminates signaling by receptor homodimers and hybrids in hippocampus or central amygdala
